# cortisol
Type: metabolite, approved drug

Targets:
1. Glucocorticoid receptor [NR3C1] (agonist; pIC50 7.3-8.0; human; PMID 8282004, 10611474, 10747884)
2. GPR33 [GPR33] (binding; pKd 7.9; human; PMID 40253912)
3. Mineralocorticoid receptor [NR3C2] (agonist; pIC50 9.8-9.9; human; PMID 8282004, 10611474)